Enzyme: artemisinic aldehyde Delta11(13)-reductase
EC 1.3.1.92
Class: Oxidoreductases > Acting on the CH-CH group of donors > With NAD+ or NADP+ as acceptor
Systematic name: artemisinic aldehyde:NADP+ oxidoreductase
Also called: Dbr2

Reaction:
* (11R)-dihydroartemisinic aldehyde + NADP+ = artemisinic aldehyde + NADPH + H+

Reactions in KEGG:
* (11R)-Dihydroartemisinic aldehyde + NADP+ <=> Artemisinic aldehyde + NADPH + H+ (R10075)

Substrates:
* (11R)-dihydroartemisinic aldehyde; NADP+

Products:
* artemisinic aldehyde; NADPH; H+

Comment:
* Cloned from Artemisia annua. In addition to the reduction of artemisinic aldehyde it is also able to a lesser extent to reduce artemisinic alcohol and artemisinic acid. Part of the biosyntheis of artemisinin.

Orthologs:
* artemisinic aldehyde Delta11(13)-reductase (DBR2, K21838)

History:
* EC 1.3.1.92 created 2012

References:
* Bertea CM et al. Identification of intermediates and enzymes involved in the early steps of artemisinin biosynthesis in Artemisia annua. Planta Med 71:40-7 (2005) PMID:15678372
* Zhang Y et al. The molecular cloning of artemisinic aldehyde Delta11(13) reductase and its role in glandular trichome-dependent biosynthesis of artemisinin in Artemisia annua. J Biol Chem 283:21501-8 (2008) PMID:18495659
